EC 2.8.3 (BRENDA)
MetaCyc pathways: 4-aminobutanoate degradation V; L-lysine degradation IV; L-lysine degradation X; crotonate fermentation (to acetate and cyclohexane carboxylate); grayanate biosynthesis; itaconate degradation; lipoate biosynthesis and incorporation IV (yeast); succinate fermentation to butanoate
BRENDA pathways: CO2 fixation in Crenarchaeota
KEGG pathways: Biosynthesis of secondary metabolites; Butanoate metabolism; C5-Branched dibasic acid metabolism; Geraniol degradation; Microbial metabolism in diverse environments; Naphthalene degradation; Propanoate metabolism